A KEGG ortholog group

## Functional classification
KEGG Orthology (KO) > Brite Hierarchies > Protein families: metabolism > Peptidases and inhibitors
Peptidases and inhibitors > Metallo peptidases > Family M88

This ortholog is immunomodulating metalloprotease.
KEGG ortholog K21429
Symbol: impA

## Genes in model organisms
Pseudomonas aeruginosa PAO1: PA0572

## References
Bardoel BW et al. Identification of an immunomodulating metalloprotease of Pseudomonas aeruginosa (IMPa). Cell Microbiol 14:902-13 (2012) PMID:22309196
